MNXR163997: quinol--cytochrome-c reductase

Reaction: 2 an oxidized [NapC protein] [side 1] + a ubiquinol [side 2] = 2 a reduced [NapC protein] [side 1] + a ubiquinone [side 2]
Not balanced or not checked. Transport between compartments.
Compounds:
- an oxidized [NapC protein] (MNXM1089795; metacycM:Oxidized-NapC-proteins), C34H32FeN4O4S2*2, charge -1, SMILES [*]SC(C)C1=C(C)C2=CC3=C(C(C)S[*])C(C)=C4C=C5C(C)=C(CCC(=O)[O-])C6=[N+]5[Fe-]5(N7C(=CC1=[N+]25)C(C)=C(CCC(=O)[O-])C7=C6)N43
- a ubiquinol (MNXM732273; metacycM:Ubiquinols), C14H19O4*, charge 0, SMILES [*]C/C(C)=C/CC1=C(C)C(O)=C(OC)C(OC)=C1O
- a reduced [NapC protein] (MNXM1089820; metacycM:Reduced-NapC-proteins), C34H32FeN4O4S2*2, charge -2, SMILES [*]SC(C)C1=C(C)C2=CC3=C(C(C)S[*])C(C)=C4C=C5C(C)=C(CCC(=O)[O-])C6=[N+]5[Fe-2]5(N7C(=CC1=[N+]25)C(C)=C(CCC(=O)[O-])C7=C6)N43
- a ubiquinone (MNXM731778; metacycM:Ubiquinones), C14H17O4*, charge 0, SMILES [*]C/C(C)=C/CC1=C(C)C(=O)C(OC)=C(OC)C1=O
EC numbers: 7.1.1.8 (quinol--cytochrome-c reductase)

The same reaction in each source database:
- MetaCyc RXN-18584: a ubiquinol [inside] + 2 an oxidized [NapC protein] [outside] => a ubiquinone [inside] + 2 H+ [outside] + 2 a reduced [NapC protein] [outside]
